PCCA: pathway-derived functional interactions
Reactome functional interaction network. Organism: Homo sapiens.

- PCCA is acted on by [catalysis] HLCS.
- PCCA is functionally linked, without direction, to [same complex] PCCB.